Protein: PEX6
Species: Saccharomyces cerevisiae S288C
Database: Gene Ontology annotations (SGD)
Regulator gene: S000005273, AAA family ATPase peroxin 6

Targets (1):
- PEX5 (S000002652), Pex5p: target of membrane protein dislocase activity, direct assay, during or as part of protein import into peroxisome matrix, receptor recycling, protein unfolding, PMID 16007078
